Cytip (MGI:MGI:2183535)
GO-CAM causal activity model. Organism: Mus musculus.

Annotated activities:
- Cytip acts causally upstream of or within regulation of cell adhesion [sequence orthology: GO_REF:0000008]
Other statements:
- Cytip (located in cell cortex) [sequence orthology: GO_REF:0000008]
- Cytip (located in cytoplasm) [sequence orthology: GO_REF:0000008]